Glycolysis in Funneliformis mosseae (Endomycorrhizal fungus) (Glomus mosseae)

Class: Carbohydrate degradation

Sub-pathway: pyruvate from D-glyceraldehyde 3-phosphate
Step 2 of 5: Phosphoglycerate kinase, gene PGK, UniProt O74233, EC 2.7.2.3
  (2R)-3-phosphoglycerate + ATP = (2R)-3-phospho-glyceroyl phosphate + ADP [RHEA:14801]
  Cofactors: Mg(2+)
  Location: Cytoplasm. Mitochondrion
  Function: Catalyzes one of the two ATP producing reactions in the glycolytic pathway via the reversible conversion of 1,3-diphosphoglycerate to 3-phosphoglycerate (By similarity). Both L- and D- forms of purine and pyrimidine nucleotides can be used as substrates, but the activity is much lower on pyrimidines (By similarity). Negatively regulates the biosynthesis of acetyl-CoA from pyruvate in the mitochondrion (By similarity).
  Evidence for the pathway: by similarity
